Ortholog: trichodiene synthase
KEGG ortholog K12249
Symbol: TRI5
EC: 4.2.3.6

Reactions catalysed:
* trans,trans-Farnesyl diphosphate <=> Trichodiene + Diphosphate (R02306)

Pathways:
* Sesquiterpenoid and triterpenoid biosynthesis (map00909)

Functional classification:
* Enzymes > 4. Lyases > 4.2  Carbon-oxygen lyases > 4.2.3  Acting on phosphates > 4.2.3.6  trichodiene synthase

Cross-references:
* GO: 0045482

References:
* Proctor RH et al. Reduced virulence of Gibberella zeae caused by disruption of a trichothecene toxin biosynthetic gene. Mol Plant Microbe Interact 8:593-601 (1995) PMID:8589414
